Analysis of the Immune Responses in the Ileum of Gnotobiotic Pigs Infected with the Recombinant GII.p12_GII.3 Human Norovirus by mRNA Sequencing
Analysis of the Immune Responses in the Ileum of Gnotobiotic Pigs Infected with the Recombinant GII.p12_GII.3 Human Norovirus by mRNA Sequencing. Byung-Joo Park, et al. Viruses. 2021 Jan;13(1):92. PMC7826840, F4a

Ingenuity pathway analysis of genes associated with T cell immune response in the HuNoV-infected group. The (A) Th1/2 type immune response and (B) cytotoxic T cell exhaustion pathway were analyzed using mRNA profiles of pigs infected with HuNoV compared with those of negative control pigs. (C) Fold change expression values of MHC I and II in pigs infected with HuNoV. The fold change of gene expression was indicated by colors in .

Text mining of the figure suggests these Homo sapiens genes: ICAM1, CD40, CD86, CD80, IL18, CD28, GRB2, ICOS, CD4, VAV1, GATA3, IL24, IL10, IL13, SPON2, ICOSLG, ITGAL, ITGB2, CD40LG, NOTCH1, NOTCH2, NOTCH3, NOTCH4, CD247, CD3D, CD3E, CD3G, NFKB1, RELA, RELB, REL, NFKB2, NELFCD
